Reaction: Extracellular lipopolysaccharide group O:51 with a long O antigen polysaccharide + undecaprenyl diphosphate = Periplasmic O antigen group O:51 polysaccharide with a long chain length (25 repeat units) + Core oligosaccharide lipid A
Not balanced or not checked.
Compounds:
- Extracellular lipopolysaccharide group O:51 with a long O antigen polysaccharide (MNXM1092156; biggM:LPS51__L)
- undecaprenyl diphosphate (MNXM1364680; chebi:53042), C55H92O7P2, charge 0, SMILES CC(C)=CCCC(C)=CCCC(C)=CCCC(C)=CCCC(C)=CCCC(C)=CCCC(C)=CCCC(C)=CCCC(C)=CCCC(C)=CCCC(C)=CCOP(=O)(O)OP(=O)(O)O
- Periplasmic O antigen group O:51 polysaccharide with a long chain length (25 repeat units) (MNXM1092364; biggM:OA51__L)
- Core oligosaccharide lipid A (MNXM47647; biggM:colipa), C176H307N2O100P4, charge -7, SMILES CCCCCCCCCCCCCC(=O)OC(CCCCCCCCCCC)CC(=O)OC1C(NC(=O)CC(CCCCCCCCCCC)OC(=O)CCCCCCCCCCC)C(OCC2OC(OP(=O)([O-])O)C(NC(=O)CC(O)CCCCCCCCCCC)C(OC(=O)CC(O)CCCCCCCCCCC)C2O)OC(COC2(C(=O)[O-])CC(OC3(C(=O)[O-])CC(OC4(C(=O)[O-])CC(O)C(O)C(C(O)CO)O4)C(OC4OC(C)C(O)C(O)C4O)C(C(O)CO)O3)C(OC3OC(C(O)CO)C(OP(=O)([O-])O)C(OC4OC(C(O)COC5OC(C(O)CO)C(O)C(O)C5O)C(OP(=O)([O-])O)C(OC5OC(COC6OC(CO)C(O)C(O)C6O)C(O)C(OC6OC(CO)C(O)C(O)C6OC6OC(COC7OC(C(O)CO)C(O)C(O)C7O)C(O)C(O)C6O)C5O)C4O)C3O)C(C(O)CO)O2)C1OP(=O)([O-])O

The same reaction in each source database:
- BiGG: H+ + Undecaprenyl diphosphate + Extracellular lipopolysaccharide group O:51 with a long O antigen polysaccharide = Core oligosaccharide lipid A + Periplasmic O antigen group O:51 polysaccharide with a long chain length (25 repeat units)

Names: Long O-antigen consisting of 25 repeat units group O:51 to lipopolysaccharide ligase

Source identifiers: BiGG OA51LL
MetaNetX MNXR160005
